Schematic representation of carotenoid biosynthetic pathway in sweet orange (Citrus sinensis) fruit indicating main enzymes involved in carotenoid compositional changes during ripening
A mutant allele of ζ-carotene isomerase (Z-ISO) is associated with the yellow pigmentation of the “Pinalate” sweet orange mutant and reveals new insights into its role in fruit carotenogenesis. María J. Rodrigo, et al. BMC Plant Biol. 2019;19:465. PMC6829850, Fig. 1

Schematic representation of carotenoid biosynthetic pathway in sweet orange (Citrus sinensis) fruit indicating main enzymes involved in carotenoid compositional changes during ripening. The predominant flux in immature and full ripe fruit tissues is indicated in green and red arrows, respectively. The discontinuous arrow indicates a enzymatic step not yet characterized. The structure of the main carotenoids involved in sweet orange fruit pigmentation is background colored. Representative pictures of ‘Pinalate’ sweet orange mutant and its parental genotype ‘Navelate’ are positioned in the pathway close to the most abundant carotenoid in mature fruit tissues. PSY, phytoene synthase; PDS, phytoene desaturase; Z-ISO, 15-cis-ζ-carotene isomerase; ZDS, ζ-carotene desaturase; CRTISO, lycopene isomerase; βLCY1, lycopene β-cyclase 1; βLCY2, chromoplast-specific lycopene β-cyclase2; εLCY, lycopene ε-cyclase; CYP97A and CYP97C, heme-containing cytochrome P450 hydroxylases; βCHX, non-heme β-carotene hydroxylase; ZEP, zeaxanthin epoxidase; NSY, neoxanthin synthase; CCD4b, carotenoid cleavage dioxygenase type 4; 9-Z-ISO, 9-Z-violaxanthin isomerase. GGPP, Geranyl geranyl pyrophosphate. Carotenoid structure images were obtained from http://carotenoiddb.jp/ []

Automatic matches of the figure's words to Homo sapiens gene names (unchecked): SLC26A4
